Reaction: H2O + 2-Aminobenzoyl-KFRFSKQ-N-(2,4-dinitrophenyl)ethylenediamine <-> 2-Aminobenzoyl-KFR + FSKQ-N-(2,4-dinitrophenyl)ethylenediamine (SABIO-RK)

Trypanosoma cruzi: cruzipain (EC 3.4.22.51).
  2-Aminobenzoyl-KFRFSKQ-N-(2,4-dinitrophenyl)ethylenediamine + H2O => 2-Aminobenzoyl-KFR + FSKQ-N-(2,4-dinitrophenyl)ethylenediamine; rate law Michaelis-Menten; recombinant; pH 6.5, 30 °C; Km(2-Aminobenzoyl-KFRFSKQ-N-(2,4-dinitrophenyl)ethylenediamine) 5.1e-06 M, kcat 1.9 s^-1, kcat/Km(2-Aminobenzoyl-KFRFSKQ-N-(2,4-dinitrophenyl)ethylenediamine) 3.72e+05 M^-1 s^-1